Target: FIGLA
Organism: Homo sapiens
Identifier: Q6QHK4
Protein name: Factor in the germline alpha

Regulation collected from pathway and interaction resources:
- Binding partners, no direction known: LHX8 [HINT, HuRI, IntAct; PMID 33961781, 32296183]; TCF12 [HINT, HuRI; PMID 33961781]; TCF4 [HINT, HuRI; PMID 33961781]

Intercellular roles and location: intracellular